Curated chemical-gene interactions, Comparative Toxicogenomics Database
Organism: Rattus norvegicus

Interactions in context:
- the compound affects the reaction [Hydrogen Peroxide results in increased phosphorylation of AKT1 protein] (PMID 19222219)
- the compound inhibits the reaction [Hydrogen Peroxide results in increased activity of CASP3 protein] (PMID 19222219)
- the compound inhibits the reaction [Hydrogen Peroxide results in decreased activity of CAT protein] (PMID 19222219)
- the compound inhibits the reaction [Hydrogen Peroxide results in increased phosphorylation of MAPK8 protein] (PMID 19222219)

Effects on cell and tissue processes:
- the compound inhibits the reaction [pregnenolone sulfate results in increased positive regulation of cation channel activity], in Ganglia, Spinal, Neurons (PMID 25361167)
- the compound inhibits the reaction [Hydrogen Peroxide results in increased positive regulation of cell death], in PC12 Cells (PMID 19222219)
- the compound inhibits the reaction [[Hydrogen Peroxide results in increased reactive oxygen species biosynthetic process] which results in increased abundance of Reactive Oxygen Species], in PC12 Cells (PMID 19222219)

Compound: isosakuranetin (MeSH C538973)
